Iron homeostasis in host defence and inflammation
Iron homeostasis in host defence and inflammation. Tomas Ganz, et al. Nat Rev Immunol. ;15(8):500-510. PMC4801113, F2

The SMAD and signal transducer and activator of transcription 3 (STAT3) pathways are the main known regulators of transcription of the gene encoding hepcidin (HAMP) in response to iron-related and inflammatory signals. The SMAD pathway is activated by the interaction of bone morphogenetic protein 6 (BMP6) and other BMPs with a heterodimeric BMP receptor (BMPR) containing type 1 and type 2 subunits. Haemojuvelin (HJV) is an iron pathway-specific ligand of the BMPR and BMPs that increases BMPR signalling. Transmembrane protease serine 6 (TMPRSS6) is a negative regulator of iron-related BMPR signalling and acts by cleaving HJV. Neogenin may facilitate the interaction of HJV with TMPRSS6 and also perhaps with other components of the BMPR complex. The concentration of extracellular iron–transferrin is sensed by transferrin receptor 1 (TFR1) and TFR2 assisted by HFE, and HFE and TFR2 convey a stimulatory signal to the BMPR complex through interactions that have not yet been characterized. The BMPR phosphorylates regulatory SMADs (R-SMADs), which complex with SMAD4 to enter the nucleus and stimulate the transcription of HAMP. Inflammation increases HAMP transcription through increased levels of interleukin-6 (IL-6), activin B and other cytokines. IL-6 binds to the IL-6 receptor (IL-6R) and signals through Janus kinase 1 (JAK1)-induced phosphorylation of STAT3 and the binding of phosphorylated STAT3 to cognate motifs in the HAMP promoter. Activin B probably signals through the BMPR pathway. ERK, extracellular signal-regulated kinase.

Possible Homo sapiens genes, matched automatically to the figure's text: TMPRSS6, HJV, BMP6, BMPR2, TFR2, HFE, JAK1, SMAD4, HAMP, STAT3
Possible Mus musculus genes, matched automatically to the figure's text: Tmprss6, Hjv, Bmp6, Bmpr2, Tfr2, Hfe, Jak1, Smad4, Hamp, Stat3
